A drug

[Properties]
  Formula: (CH4SO3)2. C8H12N2
  Exact mass: 328.0763
  Mol weight: 328.4056

[Efficacy]
  Antivertigo, Vasodilator, Antihistaminic

[Targets]
  HRH1
  HRH3

[Pathways of the targets]
  Calcium signaling pathway (hsa04020)
  Neuroactive ligand-receptor interaction (hsa04080)

[Interactions]
  Drug interaction

[Class]
  Anti-allergic agent
  DG01557  Histamine receptor antagonist
  DG01556  Histamine receptor H3 antagonist

The drug described above: Betahistine mesilate (JP18)
KEGG drug D01592
Also called: Suzutolon (TN)

[Classification]
  Anatomical Therapeutic Chemical (ATC) classification > N NERVOUS SYSTEM > N07 OTHER NERVOUS SYSTEM DRUGS > N07C ANTIVERTIGO PREPARATIONS > N07CA Antivertigo preparations > N07CA01 Betahistine
  Therapeutic category of drugs in Japan > 1  Agents affecting nervous system and sensory organs > 13  Agents affecting sensory organs > 133  Vertigo agents > 1339  Others
  Drug groups > Anti-allergic agent > DG01557  Histamine receptor antagonist > DG01556  Histamine receptor H3 antagonist > DG01004  Betahistine
  Target-based classification of drugs > G Protein-coupled receptors > Rhodopsin family > Histamine > HRH1
  Target-based classification of drugs > G Protein-coupled receptors > Rhodopsin family > Histamine > HRH3
  Drugs listed in the Japanese Pharmacopoeia > Chemicals

[Comment]
  Therapeutic category: 1339
  ATC code: N07CA01
  Chemical structure group: DG01004
  Product (DG01004): D01592<JP>

[Cross-references]
  CAS: 54856-23-4
  PubChem: 7848655
  ChEBI: 31274
  LigandBox: D01592
  NIKKAJI: J257.163C J327.458F
